Mir466h (MGI:MGI:3718537)
GO-CAM causal activity model. Organism: Mus musculus.

Annotated activities:
- Mir466h acts causally upstream of or within cellular response to amino acid stimulus (occurs in liver) [PMID 20548288]
Other statements:
- Mir466h (part of RISC complex) [PMID 23185045]